Pathway figure: The transcriptomic response of A
Paper: The capacity of Aspergillus niger to sense and respond to cell wall stress requires at least three transcription factors: RlmA, MsnA and CrzA. Markus RM Fiedler, et al. Fungal Biol Biotechnol. 2014;1:5. PMC5598236, F3

Caption: The transcriptomic response of A. niger towards caspofungin and fenpropimorph. (A) Selected caspofungin (CA) responsive genes clustered into different functional categories (based on Additional file ). (B) Schematic overview of the ergosterol synthesis pathway and the site of action of fenpropimorph (FP). (C) Selected fenpropimorph responsive genes clustered into different functional categories (based on Additional file ).
